Longitudinal multi-omics of host–microbe dynamics in prediabetes
Longitudinal multi-omics of host–microbe dynamics in prediabetes. Wenyu Zhou, et al. Nature. 2019 May;569(7758):663-671. PMC6666404, F4

a, Comparison of AUC test (two-sided) performance with LR analysis with the time covariate. Left, distribution plot of P values resulting from the AUC test. Right, distribution plot of P values resulting from the LR analysis. The pie chart shows the number of differentially expressed genes (q < 0.1) for both methods and the overlapping number. b, Top, comparison of results from paired t-test (two-sided) with DESeq2 method (Wald test) for stage pairwise analyses (for example, EE versus personal healthy baseline). Seventy-one per cent of transcripts identified by DESeq2 method overlap with paired t-test results. Bottom, P value distribution for paired t-test (left) and DESeq2 (right). Both methods show a homogenous distribution of P values with enrichment for significant ones. Supplementary Table 39 lists molecules found significant by paired t-test or DESeq2 method. c, Illustration of IL10 pathway enriched in response to RVI. Multi-omic molecules that changed significantly during the course of RVI by AUC test are highlighted in red (upregulated) or green (downregulated). d, An example of enriched neuroinflammation signalling showing molecules significantly upregulated (red) or downregulated (green) in response to RVI. Simplified pathway graph is shown in Fig. (bottom). e, Illustration of insulin signalling (left) and cardiac hypertrophy (right) pathways, which were enriched in response to RVI. Molecules that changed significantly during the course of RVI by AUC test are highlighted in dark pink (upregulated) or green (downregulated).

Candidate Homo sapiens genes, from OCR of the figure and alias matching: IL10, WAS, TRA, AR, CA1, GLS, MAPT, DES, APP, SNCA, NES, TG
Candidate Mus musculus genes, from OCR of the figure and alias matching: Il10, Was, st, Sta, Os, tor, nr, Ar, tu, Gls, Rf, da, Mapt, Des, App, Snca, pn, Nes, Tg
